Automatic matches of the figure's words to Homo sapiens gene names (unchecked): CTNNB1, MMP7, SHH, SMAD3, SMAD2, MTOR, TNF, CXCL12, EGF
Automatic matches of the figure's words to Mus musculus gene names (unchecked): Ctnnb1, Mmp7, Shh, Smad3, Smad2, Mtor, Tnf, Cxcl12, Egf

Caption: Origin and signalling pathway leading to the activation of myofibroblasts in IPF and CAFs in LC.
Paper: Molecular Mechanisms and Cellular Contribution from Lung Fibrosis to Lung Cancer Development. Anna Valeria Samarelli, et al. Int J Mol Sci. 2021 Nov;22(22):12179. PMC8624248, F2
Pathway figure: Molecular Mechanisms and Cellular Contribution from Lung Fibrosis to Lung Cancer Development
